Scarf2 (MGI:MGI:1858430)
GO-CAM causal activity model. Organism: Mus musculus.

Annotated activities:
- Scarf2 acts causally upstream of or within heterophilic cell-cell adhesion [PMID 12154095]
- Scarf2 has scavenger receptor activity [PMID 12154095]